Automatic matches of the figure's words to Caenorhabditis elegans gene names (unchecked): fog-2, fog-1, fog-3, sdc-1, fem-1, sdc-2, tra-2, sdc-3, tra-1, fem-2, fem-3, tra-3

Caption: Hermaphroditism in Caenorhabditis nematodes.(A) The Caenorhabditis hermaphrodite gonad. One of the two symmetrical gonad arms of an XX animal is depicted, based on a tracing of a C. briggsae young adult. Germline stem cells are concentrated at the distal tip, where they proliferate under the influence of the distal tip cell (DTC). As cells enter meiosis, they flow away from the DTC and down the bent tube of the gonad. The first to be born differentiate as XX spermatocytes (larger blue cells) and then sperm (smaller blue cells), but before spermatogenesis is complete large oocytes become apparent distal to them (pink). No intersexual cells are seen, and after the switch to oogenesis all remaining germ cells are oogonia or oocytes. (B) Genetic models for two convergently evolved hermaphrodites. The core sex determination pathway is conserved in C. elegans and C. briggsae, as are two germline genes, fog-1 and fog-3, that act downstream of the terminal transcription factor encoded by tra-1. The orange trapezoid depicts the point of action of the germline factors that regulate XX spermatogenesis (i.e. a hypothetical sexual oscillator). FOG-2 acts with GLD-1 to repress tra-2 activity, probably through translational inhibition. The gene she-1 also acts genetically as a repressor of Cb-tra-2, although its mode of action is unknown. It is depicted as distinct from the putative C. briggsae oscillator (blue trapezoid) both because at low temperatures she-1 mutants are self-fertile and because other experiments suggest the C. briggsae oscillator probably acts on aspects of the pathway that lie downstream of the Cb-fem genes [,].
Paper: Convergent Evolution: Regulatory Lightning Strikes Twice. Eric S. Haag. Curr Biol. 2009 Nov 17;19(21):R977-R979. PMC2931413, F1
Pathway figure: Hermaphroditism in Caenorhabditis nematodes.(A) The Caenorhabditis hermaphrodite gonad
